Novel treatment options for acute hepatic porphyrias
Novel treatment options for acute hepatic porphyrias. Bruce Wang. Curr Opin Gastroenterol. ;37(3):194-199. PMC8104969, F1

The pathway of heme synthesis. (ALA = delta-aminolevulinic acid; PBG = porphobilinogen; URO = uroporphyrin; COPRO = coproporphyrin; PROTO = protoporphyrin.)
